RHEA:41544: 8-demethyl-8-(2-methoxy-alpha-L-rhamnosyl)-tetracenomycin-C 3'-O-methyltransferase

Enzyme classification: EC 2.1.1.306, 8-demethyl-8-(2-methoxy-alpha-L-rhamnosyl)-tetracenomycin-C 3'-O-methyltransferase
Equation: 8-demethyl-8-(2-O-methyl-alpha-L-rhamnosyl)-tetracenomycin C + S-adenosyl-L-methionine = 8-demethyl-8-(2,3-di-O-methyl-alpha-L-rhamnosyl)-tetracenomycin C + S-adenosyl-L-homocysteine + H(+)
Left side:
- 8-demethyl-8-(2-O-methyl-alpha-L-rhamnosyl)-tetracenomycin C [8-demethyl-8-(2-O-methyl-α-L-rhamnosyl)tetracenomycin C]: CHEBI:78285; formula C29H30O15, charge 0; SMILES COC(=O)c1c(O[C@@H]2O[C@@H](C)[C@H](O)[C@@H](O)[C@H]2OC)cc2cc3c(c(O)c2c1C)C(=O)[C@]1(O)C(=O)C=C(OC)[C@@H](O)[C@]1(O)C3=O
- S-adenosyl-L-methionine [S-adenosyl-L-methionine zwitterion]: CHEBI:59789; formula C15H23N6O5S, charge 1; SMILES C[S+](CC[C@H]([NH3+])C(=O)[O-])C[C@H]1O[C@@H](n2cnc3c(N)ncnc32)[C@H](O)[C@@H]1O
Right side:
- 8-demethyl-8-(2,3-di-O-methyl-alpha-L-rhamnosyl)-tetracenomycin C [8-demethyl-8-(2,3-O-dimethyl-α-L-rhamnosyl)tetracenomycin C]: CHEBI:78286; formula C30H32O15, charge 0; SMILES COC(=O)c1c(O[C@@H]2O[C@@H](C)[C@H](O)[C@@H](OC)[C@H]2OC)cc2cc3c(c(O)c2c1C)C(=O)[C@]1(O)C(=O)C=C(OC)[C@@H](O)[C@]1(O)C3=O
- S-adenosyl-L-homocysteine [S-adenosyl-L-homocysteine zwitterion]: CHEBI:57856; formula C14H20N6O5S, charge 0; SMILES Nc1ncnc2c1ncn2[C@@H]1O[C@H](CSCC[C@H]([NH3+])C(=O)[O-])[C@@H](O)[C@H]1O
- H(+) [hydron]: CHEBI:15378; formula H, charge 1; SMILES [H+]
Reaction SMILES (left to right): COC(=O)C1=C(C)C2=C(O)/C3=C(/C=C/2C=C1O[C@@H]1O[C@@H](C)[C@H](O)[C@@H](O)[C@H]1OC)C(=O)[C@@]1(O)[C@H](O)/C(OC)=C\C(=O)[C@@]1(O)C3=O.C[S+](CC[C@H]([NH3+])C(=O)[O-])C[C@H]1O[C@@H](N2C=NC3=C2N=CN=C3N)[C@H](O)[C@@H]1O>>COC(=O)C1=C(C)C2=C(O)/C3=C(/C=C/2C=C1O[C@@H]1O[C@@H](C)[C@H](O)[C@@H](OC)[C@H]1OC)C(=O)[C@@]1(O)[C@H](O)/C(OC)=C\C(=O)[C@@]1(O)C3=O.NC1=NC=NC2=C1N=CN2[C@@H]1O[C@H](CSCC[C@H]([NH3+])C(=O)[O-])[C@@H](O)[C@H]1O.[H+]
Status: approved, chemically balanced.
Cross-references: MetaCyc RXN-15404

Enzymes curated in Swiss-Prot (1 proteins, 1 organisms):
- Streptomyces olivaceus: elmMII, 8-demethyl-8-(2-methoxy-alpha-L-rhamnosyl)-tetracenomycin-C 3'-O-methyltransferase (Q9AJU1; experimental; PMID:11376004)

Literature: PMID:11376004
